Organism: Escherichia coli K-12

Subunits:
Glutamate/aspartate transport ATP-binding protein gltL (gltL, UniProt P0AAG3). Involved in nucleotide binding. Part of the binding-protein-dependent transport system for glutamate and aspartate. Probably responsible for energy coupling to the transport system.
Glutamate/aspartate transport system permease protein gltK (gltK, UniProt P0AER5). Part of the binding-protein-dependent transport system for aspartate/glutamate; probably responsible for the translocation of the substrate across the membrane.
Glutamate/aspartate transport system permease protein gltJ (gltJ, UniProt P0AER3). Part of the binding-protein-dependent transport system for aspartate/glutamate; probably responsible for the translocation of the substrate across the membrane.
Glutamate/aspartate periplasmic-binding protein (gltI, UniProt P37902). Part of the binding-protein-dependent transport system for glutamate and aspartate. Binds to both aspartate and glutamate.

Transport:
L-Aspartic acid [Periplasmic Space] + Adenosine triphosphate [Cytosol] + Water [Cytosol] => Adenosine diphosphate [Cytosol] + Phosphate [Cytosol] + Hydrogen Ion [Cytosol] + L-Aspartic acid [Cytosol]; enzyme in Inner Membrane

Enzyme or complex: glutamate / aspartate ABC transporter